Bropirimine (JAN/USAN/INN)
KEGG drug D01666

Properties
  Formula: C10H8BrN3O
  Exact mass: 264.9851
  Mol weight: 266.09

Efficacy
  Antineoplastic, Antiviral, Toll-like receptor agonist

Targets
  TLR7

Pathways of the targets
  Neutrophil extracellular trap formation (hsa04613)
  Toll-like receptor signaling pathway (hsa04620)

Classification
  Target-based classification of drugs > Signaling molecules and receptors > Pattern recognition receptors > Toll-like receptors > TLR7

Comment
  Same as: C13127

Cross-references
  CAS: 56741-95-8
  PubChem: 7848729
  ChEBI: 31307
  PDB-CCD: 977[PDBj]
  LigandBox: D01666
  J-GLOBAL: J34.706J
